Reaction: O2 + 2,2'-Azino-bis(3-ethylbenzthiazoline-6-sulfonic acid) <-> 2 H2O + Oxidized 2,2'-azino-bis(3-ethylbenzthiazoline-6-sulfonic acid) (SABIO-RK) (part 2 of 4)

Bacillus sp. HR03: laccase (EC 1.10.3.2), cotA (B9W2C5). Source: A semi-rational approach to obtain an ionic liquid tolerant bacterial laccase through π-type interactions (PMID 26054663).
  - O2 + 2,2'-Azino-bis(3-ethylbenzthiazoline-6-sulfonic acid) => Oxidized 2,2'-azino-bis(3-ethylbenzthiazoline-6-sulfonic acid) + H2O; rate law Michaelis-Menten; recombinant; pH 4, 25 °C; concentration(2,2'-Azino-bis(3-ethylbenzthiazoline-6-sulfonic acid)) 0.0001 to 0.005 M, kcat/Km(2,2'-Azino-bis(3-ethylbenzthiazoline-6-sulfonic acid)) 2.4e+05 M^-1 s^-1, Km(2,2'-Azino-bis(3-ethylbenzthiazoline-6-sulfonic acid)) 0.00049 ± 2.5e-06 M, kcat 100 ± 5 s^-1
  - 2,2'-Azino-bis(3-ethylbenzthiazoline-6-sulfonic acid) + O2 => Oxidized 2,2'-azino-bis(3-ethylbenzthiazoline-6-sulfonic acid) + H2O; rate law Michaelis-Menten; recombinant; pH 4, 25 °C; kcat/Km(2,2'-Azino-bis(3-ethylbenzthiazoline-6-sulfonic acid)) 8.5e+06 M^-1 s^-1, Km(2,2'-Azino-bis(3-ethylbenzthiazoline-6-sulfonic acid)) 3.52e-05 ± 1.9e-06 M, concentration(2,2'-Azino-bis(3-ethylbenzthiazoline-6-sulfonic acid)) 0.0001 to 0.005 M, kcat 300 ± 15 s^-1
  - 2,2'-Azino-bis(3-ethylbenzthiazoline-6-sulfonic acid) + O2 => Oxidized 2,2'-azino-bis(3-ethylbenzthiazoline-6-sulfonic acid) + H2O
  - 2,2'-Azino-bis(3-ethylbenzthiazoline-6-sulfonic acid) + O2 => H2O + Oxidized 2,2'-azino-bis(3-ethylbenzthiazoline-6-sulfonic acid)
  - O2 + 2,2'-Azino-bis(3-ethylbenzthiazoline-6-sulfonic acid) => H2O + Oxidized 2,2'-azino-bis(3-ethylbenzthiazoline-6-sulfonic acid); rate law Michaelis-Menten; recombinant; pH 4, 25 °C; Km(2,2'-Azino-bis(3-ethylbenzthiazoline-6-sulfonic acid)) 4e-05 ± 2e-06 M, kcat/Km(2,2'-Azino-bis(3-ethylbenzthiazoline-6-sulfonic acid)) 4.2e+06 M^-1 s^-1, kcat 167 ± 8 s^-1, concentration(2,2'-Azino-bis(3-ethylbenzthiazoline-6-sulfonic acid)) 0.0001 to 0.005 M
  - 2,2'-Azino-bis(3-ethylbenzthiazoline-6-sulfonic acid) + O2 => H2O + Oxidized 2,2'-azino-bis(3-ethylbenzthiazoline-6-sulfonic acid); rate law Michaelis-Menten; recombinant; pH 4, 25 °C; Km(2,2'-Azino-bis(3-ethylbenzthiazoline-6-sulfonic acid)) 4.6e-05 ± 2e-06 M, kcat 135 ± 7 s^-1, concentration(2,2'-Azino-bis(3-ethylbenzthiazoline-6-sulfonic acid)) 0.0001 to 0.005 M, kcat/Km(2,2'-Azino-bis(3-ethylbenzthiazoline-6-sulfonic acid)) 2.9e+06 M^-1 s^-1
  - O2 + 2,2'-Azino-bis(3-ethylbenzthiazoline-6-sulfonic acid) => H2O + Oxidized 2,2'-azino-bis(3-ethylbenzthiazoline-6-sulfonic acid)
  - O2 + 2,2'-Azino-bis(3-ethylbenzthiazoline-6-sulfonic acid) => Oxidized 2,2'-azino-bis(3-ethylbenzthiazoline-6-sulfonic acid) + H2O; rate law Michaelis-Menten; recombinant; pH 4, 25 °C; Km(2,2'-Azino-bis(3-ethylbenzthiazoline-6-sulfonic acid)) 5.5e-05 ± 3e-06 M, concentration(2,2'-Azino-bis(3-ethylbenzthiazoline-6-sulfonic acid)) 0.0001 to 0.005 M, kcat/Km(2,2'-Azino-bis(3-ethylbenzthiazoline-6-sulfonic acid)) 1.9e+06 M^-1 s^-1, kcat 105 ± 5 s^-1
  - O2 + 2,2'-Azino-bis(3-ethylbenzthiazoline-6-sulfonic acid) => Oxidized 2,2'-azino-bis(3-ethylbenzthiazoline-6-sulfonic acid) + H2O
Bacillus sp. HR03: laccase (EC 1.10.3.2), cotA (B9W2C5). Source: Rational design toward developing a more efficient laccase: Catalytic efficiency and selectivity (PMID 29425870).
  - O2 + 2,2'-Azino-bis(3-ethylbenzthiazoline-6-sulfonic acid) => H2O + Oxidized 2,2'-azino-bis(3-ethylbenzthiazoline-6-sulfonic acid); rate law Michaelis-Menten; recombinant; pH 4, 25 °C; kcat 135 ± 7 s^-1, Km(2,2'-Azino-bis(3-ethylbenzthiazoline-6-sulfonic acid)) 3.9e-05 ± 2e-06 M, concentration(2,2'-Azino-bis(3-ethylbenzthiazoline-6-sulfonic acid)) 0 to 0.004 M, kcat/Km(2,2'-Azino-bis(3-ethylbenzthiazoline-6-sulfonic acid)) 3.5e+06 M^-1 s^-1
  - O2 + 2,2'-Azino-bis(3-ethylbenzthiazoline-6-sulfonic acid) => Oxidized 2,2'-azino-bis(3-ethylbenzthiazoline-6-sulfonic acid) + H2O
  - 2,2'-Azino-bis(3-ethylbenzthiazoline-6-sulfonic acid) + O2 => H2O + Oxidized 2,2'-azino-bis(3-ethylbenzthiazoline-6-sulfonic acid)
Bacillus sp. SL-1: laccase (EC 1.10.3.2), A0A165W3F6. Source: A strategy for soluble overexpression and biochemical characterization of halo-thermotolerant Bacillus laccase in modified E. coli (PMID 27059481).
  - 2,2'-Azino-bis(3-ethylbenzthiazoline-6-sulfonic acid) + O2 => H2O + Oxidized 2,2'-azino-bis(3-ethylbenzthiazoline-6-sulfonic acid); cofactor Cu2+; rate law Michaelis-Menten; recombinant; pH 5, 25 °C; kcat 23 s^-1, Km(2,2'-Azino-bis(3-ethylbenzthiazoline-6-sulfonic acid)) 4.6e-05 M
Bacillus subtilis: laccase (EC 1.10.3.2), A0A1W6S310. Source: The second conserved motif in bacterial laccase regulates catalysis and robustness (PMID 29516145).
  - O2 + 2,2'-Azino-bis(3-ethylbenzthiazoline-6-sulfonic acid) => H2O + Oxidized 2,2'-azino-bis(3-ethylbenzthiazoline-6-sulfonic acid); cofactor Cu2+
  - O2 + 2,2'-Azino-bis(3-ethylbenzthiazoline-6-sulfonic acid) => Oxidized 2,2'-azino-bis(3-ethylbenzthiazoline-6-sulfonic acid) + H2O; cofactor Cu2+; rate law Michaelis-Menten; recombinant; pH 4.6, 60 °C; kcat/Km(2,2'-Azino-bis(3-ethylbenzthiazoline-6-sulfonic acid)) 4.45e+05 M^-1 s^-1, kcat 40 ± 0.09 s^-1, Km(2,2'-Azino-bis(3-ethylbenzthiazoline-6-sulfonic acid)) 9e-05 ± 1e-05 M, concentration(Cu2+) 0.005 M, concentration(2,2'-Azino-bis(3-ethylbenzthiazoline-6-sulfonic acid)) 0.0001 to 0.003 M
Bacillus subtilis: laccase (EC 1.10.3.2), A0A386JCD3. Source: The second conserved motif in bacterial laccase regulates catalysis and robustness (PMID 29516145).
  - O2 + 2,2'-Azino-bis(3-ethylbenzthiazoline-6-sulfonic acid) => H2O + Oxidized 2,2'-azino-bis(3-ethylbenzthiazoline-6-sulfonic acid); cofactor Cu2+; rate law Michaelis-Menten; recombinant; pH 4, 50 °C; concentration(Cu2+) 0.005 M, kcat 8 ± 0.03 s^-1, kcat/Km(2,2'-Azino-bis(3-ethylbenzthiazoline-6-sulfonic acid)) 3.8e+04 M^-1 s^-1, Km(2,2'-Azino-bis(3-ethylbenzthiazoline-6-sulfonic acid)) 0.00021 ± 2e-05 M, concentration(2,2'-Azino-bis(3-ethylbenzthiazoline-6-sulfonic acid)) 0.0001 to 0.003 M
  - 2,2'-Azino-bis(3-ethylbenzthiazoline-6-sulfonic acid) + O2 => H2O + Oxidized 2,2'-azino-bis(3-ethylbenzthiazoline-6-sulfonic acid); cofactor Cu2+
  - 2,2'-Azino-bis(3-ethylbenzthiazoline-6-sulfonic acid) + O2 => Oxidized 2,2'-azino-bis(3-ethylbenzthiazoline-6-sulfonic acid) + H2O; cofactor Cu2+
  - O2 + 2,2'-Azino-bis(3-ethylbenzthiazoline-6-sulfonic acid) => Oxidized 2,2'-azino-bis(3-ethylbenzthiazoline-6-sulfonic acid) + H2O; cofactor Cu2+
Bacillus subtilis: laccase (EC 1.10.3.2), H8WGE2.
  - 2,2'-Azino-bis(3-ethylbenzthiazoline-6-sulfonic acid) + O2 => H2O + Oxidized 2,2'-azino-bis(3-ethylbenzthiazoline-6-sulfonic acid); cofactor Cu2+; rate law Michaelis-Menten; recombinant; pH 3.4, 30 °C; concentration(2,2'-Azino-bis(3-ethylbenzthiazoline-6-sulfonic acid)) 3e-05 to 0.0005 M, Km(2,2'-Azino-bis(3-ethylbenzthiazoline-6-sulfonic acid)) 0.0001464 ± 2.7e-06 M, kcat 14.4 ± 0.1 s^-1
Bacillus subtilis: laccase (EC 1.10.3.2), H8WGE7. Source: Expression of CotA laccase in Pichia pastoris and its electrocatalytic sensing application for hydrogen peroxide (PMID 26062535).
  - 2,2'-Azino-bis(3-ethylbenzthiazoline-6-sulfonic acid) + O2 => Oxidized 2,2'-azino-bis(3-ethylbenzthiazoline-6-sulfonic acid) + H2O; cofactor Cu2+; rate law Michaelis-Menten; recombinant; pH 4.6, 37 °C; Km(2,2'-Azino-bis(3-ethylbenzthiazoline-6-sulfonic acid)) 0.000162 ± 2e-05 M, concentration(2,2'-Azino-bis(3-ethylbenzthiazoline-6-sulfonic acid)) 1e-05 to 0.001 M, kcat 15 ± 1 s^-1
Bacillus subtilis: laccase (EC 1.10.3.2), cotA (P07788).
  - 2,2'-Azino-bis(3-ethylbenzthiazoline-6-sulfonic acid) + O2 => H2O + Oxidized 2,2'-azino-bis(3-ethylbenzthiazoline-6-sulfonic acid)
  - O2 + 2,2'-Azino-bis(3-ethylbenzthiazoline-6-sulfonic acid) => H2O + Oxidized 2,2'-azino-bis(3-ethylbenzthiazoline-6-sulfonic acid); cofactor Cu2+
Bacillus subtilis: laccase (EC 1.10.3.2), cotA (P07788).
  - 2,2'-Azino-bis(3-ethylbenzthiazoline-6-sulfonic acid) + O2 => H2O + Oxidized 2,2'-azino-bis(3-ethylbenzthiazoline-6-sulfonic acid); cofactor Cu2+
  - O2 + 2,2'-Azino-bis(3-ethylbenzthiazoline-6-sulfonic acid) => H2O + Oxidized 2,2'-azino-bis(3-ethylbenzthiazoline-6-sulfonic acid); cofactor Cu2+
  - 2,2'-Azino-bis(3-ethylbenzthiazoline-6-sulfonic acid) + O2 => Oxidized 2,2'-azino-bis(3-ethylbenzthiazoline-6-sulfonic acid) + H2O; cofactor Cu2+
Bacillus subtilis: laccase (EC 1.10.3.2), cotA (P07788). Source: Molecular and biochemical characterization of a highly stable bacterial laccase that occurs as a structural component of the Bacillus subtilis endospore coat (PMID 11884407).
  - 2,2'-Azino-bis(3-ethylbenzthiazoline-6-sulfonic acid) + O2 => H2O + Oxidized 2,2'-azino-bis(3-ethylbenzthiazoline-6-sulfonic acid); tissue spore; cofactor Cu2+; rate law Michaelis-Menten; recombinant; pH 4, 37 °C; kcat 16.8 ± 0.8 s^-1, Vmax 0.0003667 ± 0.0001 mol s^-1 g^-1, concentration(unknown compound) 1e-07 g, concentration(2,2'-Azino-bis(3-ethylbenzthiazoline-6-sulfonic acid)) 1e-06 to 0.0002 M, Km(2,2'-Azino-bis(3-ethylbenzthiazoline-6-sulfonic acid)) 0.000106 ± 1.1e-05 M
  - 2,2'-Azino-bis(3-ethylbenzthiazoline-6-sulfonic acid) + O2 => H2O + Oxidized 2,2'-azino-bis(3-ethylbenzthiazoline-6-sulfonic acid); tissue spore; cofactor Cu2+
  - 2,2'-Azino-bis(3-ethylbenzthiazoline-6-sulfonic acid) + O2 => Oxidized 2,2'-azino-bis(3-ethylbenzthiazoline-6-sulfonic acid) + H2O; tissue spore
  - O2 + 2,2'-Azino-bis(3-ethylbenzthiazoline-6-sulfonic acid) => Oxidized 2,2'-azino-bis(3-ethylbenzthiazoline-6-sulfonic acid) + H2O; tissue spore; cofactor Cu2+
  - O2 + 2,2'-Azino-bis(3-ethylbenzthiazoline-6-sulfonic acid) => H2O + Oxidized 2,2'-azino-bis(3-ethylbenzthiazoline-6-sulfonic acid); tissue spore; cofactor Cu2+
  - O2 + 2,2'-Azino-bis(3-ethylbenzthiazoline-6-sulfonic acid) => Oxidized 2,2'-azino-bis(3-ethylbenzthiazoline-6-sulfonic acid) + H2O; tissue spore
  - 2,2'-Azino-bis(3-ethylbenzthiazoline-6-sulfonic acid) + O2 => Oxidized 2,2'-azino-bis(3-ethylbenzthiazoline-6-sulfonic acid) + H2O; tissue spore; cofactor Cu2+
  - 2,2'-Azino-bis(3-ethylbenzthiazoline-6-sulfonic acid) + O2 => H2O + Oxidized 2,2'-azino-bis(3-ethylbenzthiazoline-6-sulfonic acid); tissue spore
Bacillus subtilis: laccase (EC 1.10.3.2), cotA (P07788). Source: Perturbations of the T1 copper site in the CotA laccase from Bacillus subtilis: structural, biochemical, enzymatic and stability studies (PMID 16680453).
  - O2 + 2,2'-Azino-bis(3-ethylbenzthiazoline-6-sulfonic acid) => Oxidized 2,2'-azino-bis(3-ethylbenzthiazoline-6-sulfonic acid) + H2O; rate law Michaelis-Menten; pH 4, 37 °C; concentration(2,2'-Azino-bis(3-ethylbenzthiazoline-6-sulfonic acid)) 1e-05 to 0.0002 M, kcat 22.4 ± 0.9 s^-1, Km(2,2'-Azino-bis(3-ethylbenzthiazoline-6-sulfonic acid)) 8.7e-05 ± 1e-05 M
  - O2 + 2,2'-Azino-bis(3-ethylbenzthiazoline-6-sulfonic acid) => Oxidized 2,2'-azino-bis(3-ethylbenzthiazoline-6-sulfonic acid) + H2O
  - 2,2'-Azino-bis(3-ethylbenzthiazoline-6-sulfonic acid) + O2 => H2O + Oxidized 2,2'-azino-bis(3-ethylbenzthiazoline-6-sulfonic acid)
Bacillus subtilis: laccase (EC 1.10.3.2), cotA (P07788). Source: Copper incorporation into recombinant CotA laccase from Bacillus subtilis: characterization of fully copper loaded enzymes (PMID 17957391).
  - O2 + 2,2'-Azino-bis(3-ethylbenzthiazoline-6-sulfonic acid) => Oxidized 2,2'-azino-bis(3-ethylbenzthiazoline-6-sulfonic acid) + H2O; tissue spore; rate law Michaelis-Menten; recombinant; pH 3, 37 °C; kcat 1.5 ± 0.2 s^-1, concentration(unknown compound) 0.3 mg/ml, concentration(2,2'-Azino-bis(3-ethylbenzthiazoline-6-sulfonic acid)) 0 to 0.001 M, specific enz. activity 2.633e-05 mol s^-1 g^-1, specific enz. activity 0.003803 mol s^-1 g^-1, Km(2,2'-Azino-bis(3-ethylbenzthiazoline-6-sulfonic acid)) 0.000101 ± 2.2e-05 M
  - 2,2'-Azino-bis(3-ethylbenzthiazoline-6-sulfonic acid) + O2 => H2O + Oxidized 2,2'-azino-bis(3-ethylbenzthiazoline-6-sulfonic acid); tissue spore; rate law Michaelis-Menten; recombinant; pH 3, 37 °C; kcat 322 ± 20 s^-1, concentration(2,2'-Azino-bis(3-ethylbenzthiazoline-6-sulfonic acid)) 0 to 0.001 M, concentration(unknown compound) 0.3 mg/ml, Km(2,2'-Azino-bis(3-ethylbenzthiazoline-6-sulfonic acid)) 0.000124 ± 1.7e-05 M
  - O2 + 2,2'-Azino-bis(3-ethylbenzthiazoline-6-sulfonic acid) => Oxidized 2,2'-azino-bis(3-ethylbenzthiazoline-6-sulfonic acid) + H2O; tissue spore; rate law Michaelis-Menten; recombinant; pH 3, 37 °C; kcat 82 ± 2 s^-1, Km(2,2'-Azino-bis(3-ethylbenzthiazoline-6-sulfonic acid)) 0.000105 ± 6e-06 M, concentration(unknown compound) 0.3 mg/ml, concentration(2,2'-Azino-bis(3-ethylbenzthiazoline-6-sulfonic acid)) 0 to 0.001 M
  - 2,2'-Azino-bis(3-ethylbenzthiazoline-6-sulfonic acid) + O2 => H2O + Oxidized 2,2'-azino-bis(3-ethylbenzthiazoline-6-sulfonic acid); tissue spore; rate law Michaelis-Menten; recombinant; pH 3, 37 °C; kcat 242 ± 15 s^-1, Km(2,2'-Azino-bis(3-ethylbenzthiazoline-6-sulfonic acid)) 0.000126 ± 1.1e-05 M, concentration(unknown compound) 0.3 mg/ml, concentration(2,2'-Azino-bis(3-ethylbenzthiazoline-6-sulfonic acid)) 0 to 0.001 M
  - 2,2'-Azino-bis(3-ethylbenzthiazoline-6-sulfonic acid) + O2 => H2O + Oxidized 2,2'-azino-bis(3-ethylbenzthiazoline-6-sulfonic acid); tissue spore; rate law Michaelis-Menten; recombinant; pH 3, 37 °C; concentration(2,2'-Azino-bis(3-ethylbenzthiazoline-6-sulfonic acid)) 0 to 0.001 M, Km(2,2'-Azino-bis(3-ethylbenzthiazoline-6-sulfonic acid)) 0.000134 ± 1e-05 M, concentration(unknown compound) 0.3 mg/ml, kcat 294 ± 15 s^-1
Bacillus subtilis: laccase (EC 1.10.3.2), cotA (P07788). Source: Proximal mutations at the type 1 copper site of CotA laccase: spectroscopic, redox, kinetic and structural characterization of I494A and L386A mutants (PMID 18307408).
  - O2 + 2,2'-Azino-bis(3-ethylbenzthiazoline-6-sulfonic acid) => H2O + Oxidized 2,2'-azino-bis(3-ethylbenzthiazoline-6-sulfonic acid); cofactor Cu2+; rate law Michaelis-Menten; recombinant; pH 4, 37 °C; Km(2,2'-Azino-bis(3-ethylbenzthiazoline-6-sulfonic acid)) 0.000124 ± 1.7e-05 M, kcat 322 ± 20 s^-1, kcat/Km(2,2'-Azino-bis(3-ethylbenzthiazoline-6-sulfonic acid)) 2.6e+06 M^-1 s^-1, concentration(2,2'-Azino-bis(3-ethylbenzthiazoline-6-sulfonic acid)) 1e-05 to 0.00024 M
  - O2 + 2,2'-Azino-bis(3-ethylbenzthiazoline-6-sulfonic acid) => Oxidized 2,2'-azino-bis(3-ethylbenzthiazoline-6-sulfonic acid) + H2O; cofactor Cu2+
  - 2,2'-Azino-bis(3-ethylbenzthiazoline-6-sulfonic acid) + O2 => H2O + Oxidized 2,2'-azino-bis(3-ethylbenzthiazoline-6-sulfonic acid); cofactor Cu2+
Bacillus subtilis: laccase (EC 1.10.3.2), cotA (P07788). Source: Narrowing laccase substrate specificity using active site saturation mutagenesis (PMID 19275532).
  - 2,2'-Azino-bis(3-ethylbenzthiazoline-6-sulfonic acid) + O2 => H2O + Oxidized 2,2'-azino-bis(3-ethylbenzthiazoline-6-sulfonic acid); tissue spore; cofactor Cu2+; rate law Michaelis-Menten; recombinant; pH 4, 25 °C; Km(2,2'-Azino-bis(3-ethylbenzthiazoline-6-sulfonic acid)) 3.25e-05 ± 2.3e-06 M, concentration(2,2'-Azino-bis(3-ethylbenzthiazoline-6-sulfonic acid)) 1e-06 to 0.0001 M, kcat 293.3 ± 9 s^-1
  - O2 + 2,2'-Azino-bis(3-ethylbenzthiazoline-6-sulfonic acid) => H2O + Oxidized 2,2'-azino-bis(3-ethylbenzthiazoline-6-sulfonic acid); tissue spore; cofactor Cu2+
Bacillus subtilis: laccase (EC 1.10.3.2), cotA (P07788). Source: The role of Glu498 in the dioxygen reactivity of CotA- laccase from Bacillus subtilis (PMID 20200715).
  - 2,2'-Azino-bis(3-ethylbenzthiazoline-6-sulfonic acid) + O2 => H2O + Oxidized 2,2'-azino-bis(3-ethylbenzthiazoline-6-sulfonic acid); tissue spore; rate law Michaelis-Menten; recombinant; pH 4, 37 °C; kcat/Km(2,2'-Azino-bis(3-ethylbenzthiazoline-6-sulfonic acid)) 2.3e+06 M^-1 s^-1, concentration(2,2'-Azino-bis(3-ethylbenzthiazoline-6-sulfonic acid)) 1e-05 to 0.0002 M, kcat 251 ± 30 s^-1, Km(2,2'-Azino-bis(3-ethylbenzthiazoline-6-sulfonic acid)) 0.00011 ± 1.4e-05 M
  - 2,2'-Azino-bis(3-ethylbenzthiazoline-6-sulfonic acid) + O2 => Oxidized 2,2'-azino-bis(3-ethylbenzthiazoline-6-sulfonic acid) + H2O; tissue spore
  - 2,2'-Azino-bis(3-ethylbenzthiazoline-6-sulfonic acid) + O2 => H2O + Oxidized 2,2'-azino-bis(3-ethylbenzthiazoline-6-sulfonic acid); tissue spore
  - O2 + 2,2'-Azino-bis(3-ethylbenzthiazoline-6-sulfonic acid) => H2O + Oxidized 2,2'-azino-bis(3-ethylbenzthiazoline-6-sulfonic acid); tissue spore; rate law Michaelis-Menten; recombinant; pH 4, 37 °C; concentration(2,2'-Azino-bis(3-ethylbenzthiazoline-6-sulfonic acid)) 0.001 M, Km(O2) 2.5e-05 ± 1.3e-05 M
  - O2 + 2,2'-Azino-bis(3-ethylbenzthiazoline-6-sulfonic acid) => Oxidized 2,2'-azino-bis(3-ethylbenzthiazoline-6-sulfonic acid) + H2O; tissue spore
  - O2 + 2,2'-Azino-bis(3-ethylbenzthiazoline-6-sulfonic acid) => H2O + Oxidized 2,2'-azino-bis(3-ethylbenzthiazoline-6-sulfonic acid); tissue spore
  - 2,2'-Azino-bis(3-ethylbenzthiazoline-6-sulfonic acid) + O2 => H2O + Oxidized 2,2'-azino-bis(3-ethylbenzthiazoline-6-sulfonic acid); tissue spore; inhibited by Azide
  - O2 + 2,2'-Azino-bis(3-ethylbenzthiazoline-6-sulfonic acid) => Oxidized 2,2'-azino-bis(3-ethylbenzthiazoline-6-sulfonic acid) + H2O; tissue spore; inhibited by Azide
  - O2 + 2,2'-Azino-bis(3-ethylbenzthiazoline-6-sulfonic acid) => H2O + Oxidized 2,2'-azino-bis(3-ethylbenzthiazoline-6-sulfonic acid); tissue spore; inhibited by Azide
Bacillus subtilis: laccase (EC 1.10.3.2), cotA (P07788). Source: Directed evolution of CotA laccase for increased substrate specificity using Bacillus subtilis spores (PMID 20551082).
  - 2,2'-Azino-bis(3-ethylbenzthiazoline-6-sulfonic acid) + O2 => Oxidized 2,2'-azino-bis(3-ethylbenzthiazoline-6-sulfonic acid) + H2O; tissue spore; cofactor Cu2+; recombinant; pH 4, 22 °C; Km(2,2'-Azino-bis(3-ethylbenzthiazoline-6-sulfonic acid)) 5.78e-05 ± 4.1e-06 M, concentration(Cu2+) 0.00025 M, concentration(2,2'-Azino-bis(3-ethylbenzthiazoline-6-sulfonic acid)) 1e-06 to 0.0002 M
  - O2 + 2,2'-Azino-bis(3-ethylbenzthiazoline-6-sulfonic acid) => Oxidized 2,2'-azino-bis(3-ethylbenzthiazoline-6-sulfonic acid) + H2O; tissue spore; cofactor Cu2+
Bacillus subtilis: laccase (EC 1.10.3.2), cotA (P07788). Source: The removal of a disulfide bridge in CotA-laccase changes the slower motion dynamics involved in copper binding but has no effect on the thermodynamic stability (PMID 21369750).
  - 2,2'-Azino-bis(3-ethylbenzthiazoline-6-sulfonic acid) + O2 => Oxidized 2,2'-azino-bis(3-ethylbenzthiazoline-6-sulfonic acid) + H2O; pH 4, 37 °C; kcat 264 ± 9 s^-1, Km(2,2'-Azino-bis(3-ethylbenzthiazoline-6-sulfonic acid)) 0.000102 ± 1e-06 M, concentration(2,2'-Azino-bis(3-ethylbenzthiazoline-6-sulfonic acid)) 1e-05 to 0.0002 M
  - O2 + 2,2'-Azino-bis(3-ethylbenzthiazoline-6-sulfonic acid) => Oxidized 2,2'-azino-bis(3-ethylbenzthiazoline-6-sulfonic acid) + H2O
Bacillus subtilis: laccase (EC 1.10.3.2), cotA (P07788). Source: Structural insight into the oxidation of sinapic acid by CotA laccase (PMID 25799944).
  - O2 + 2,2'-Azino-bis(3-ethylbenzthiazoline-6-sulfonic acid) => H2O + Oxidized 2,2'-azino-bis(3-ethylbenzthiazoline-6-sulfonic acid); recombinant; pH 4, 40 °C; kcat 52 ± 4 s^-1, kcat/Km(2,2'-Azino-bis(3-ethylbenzthiazoline-6-sulfonic acid)) 4.98e+05 ± 5.4e+04 M^-1 s^-1, Km(2,2'-Azino-bis(3-ethylbenzthiazoline-6-sulfonic acid)) 0.000106 ± 1.9e-05 M
  - 2,2'-Azino-bis(3-ethylbenzthiazoline-6-sulfonic acid) + O2 => H2O + Oxidized 2,2'-azino-bis(3-ethylbenzthiazoline-6-sulfonic acid)
  - O2 + 2,2'-Azino-bis(3-ethylbenzthiazoline-6-sulfonic acid) => H2O + Oxidized 2,2'-azino-bis(3-ethylbenzthiazoline-6-sulfonic acid)
Bacillus subtilis: laccase (EC 1.10.3.2), cotA (P07788). Source: Crystal structure of CotA laccase complexed with 2,2-azinobis-(3-ethylbenzothiazoline-6-sulfonate) at a novel binding site (PMID 27050268).
  - 2,2'-Azino-bis(3-ethylbenzthiazoline-6-sulfonic acid) + O2 => Oxidized 2,2'-azino-bis(3-ethylbenzthiazoline-6-sulfonic acid) + H2O; recombinant; pH 4, 40 °C; Km(2,2'-Azino-bis(3-ethylbenzthiazoline-6-sulfonic acid)) 0.0001055 ± 1.932e-05 M, kcat/Km(2,2'-Azino-bis(3-ethylbenzthiazoline-6-sulfonic acid)) 5e+05 ± 5e+04 M^-1 s^-1, kcat 51.82 ± 3.85 s^-1
  - O2 + 2,2'-Azino-bis(3-ethylbenzthiazoline-6-sulfonic acid) => H2O + Oxidized 2,2'-azino-bis(3-ethylbenzthiazoline-6-sulfonic acid)
  - O2 + 2,2'-Azino-bis(3-ethylbenzthiazoline-6-sulfonic acid) => Oxidized 2,2'-azino-bis(3-ethylbenzthiazoline-6-sulfonic acid) + H2O
  - 2,2'-Azino-bis(3-ethylbenzthiazoline-6-sulfonic acid) + O2 => H2O + Oxidized 2,2'-azino-bis(3-ethylbenzthiazoline-6-sulfonic acid)
Bacillus subtilis: laccase (EC 1.10.3.2), cotA (P07788). Source: Engineering CotA Laccase for Acidic pH Stability Using Bacillus subtilis Spore Display (PMID 27780951).
  - O2 + 2,2'-Azino-bis(3-ethylbenzthiazoline-6-sulfonic acid) => H2O + Oxidized 2,2'-azino-bis(3-ethylbenzthiazoline-6-sulfonic acid); tissue spore; cofactor Cu2+; recombinant; pH 4, 37 °C; concentration(Cu2+) 0.00025 M, Km(2,2'-Azino-bis(3-ethylbenzthiazoline-6-sulfonic acid)) 5.88e-05 ± 7.2e-06 M, concentration(2,2'-Azino-bis(3-ethylbenzthiazoline-6-sulfonic acid)) 1e-06 to 0.008 M
  - 2,2'-Azino-bis(3-ethylbenzthiazoline-6-sulfonic acid) + O2 => Oxidized 2,2'-azino-bis(3-ethylbenzthiazoline-6-sulfonic acid) + H2O; tissue spore; cofactor Cu2+
  - O2 + 2,2'-Azino-bis(3-ethylbenzthiazoline-6-sulfonic acid) => Oxidized 2,2'-azino-bis(3-ethylbenzthiazoline-6-sulfonic acid) + H2O; tissue spore; cofactor Cu2+
Bacillus subtilis: laccase (EC 1.10.3.2), cotA (P07788). Source: Activity enhancement of CotA laccase by hydrophilic engineering, histidine tag optimization and static culture (PMID 29301022).
  - O2 + 2,2'-Azino-bis(3-ethylbenzthiazoline-6-sulfonic acid) => Oxidized 2,2'-azino-bis(3-ethylbenzthiazoline-6-sulfonic acid) + H2O; recombinant; pH 4, 40 °C; kcat/Km(2,2'-Azino-bis(3-ethylbenzthiazoline-6-sulfonic acid)) 2.6e+05 ± 2e+04 M^-1 s^-1, kcat 26.8 ± 2 s^-1, Km(2,2'-Azino-bis(3-ethylbenzthiazoline-6-sulfonic acid)) 0.000104 ± 5e-06 M, concentration(2,2'-Azino-bis(3-ethylbenzthiazoline-6-sulfonic acid)) 2e-05 to 0.0003 M
  - 2,2'-Azino-bis(3-ethylbenzthiazoline-6-sulfonic acid) + O2 => Oxidized 2,2'-azino-bis(3-ethylbenzthiazoline-6-sulfonic acid) + H2O; recombinant; pH 4, 40 °C; kcat 32.2 ± 1 s^-1, concentration(2,2'-Azino-bis(3-ethylbenzthiazoline-6-sulfonic acid)) 2e-05 to 0.0003 M, kcat/Km(2,2'-Azino-bis(3-ethylbenzthiazoline-6-sulfonic acid)) 3.4e+05 ± 4e+04 M^-1 s^-1, Km(2,2'-Azino-bis(3-ethylbenzthiazoline-6-sulfonic acid)) 9.6e-05 ± 4e-06 M
  - 2,2'-Azino-bis(3-ethylbenzthiazoline-6-sulfonic acid) + O2 => H2O + Oxidized 2,2'-azino-bis(3-ethylbenzthiazoline-6-sulfonic acid)
  - 2,2'-Azino-bis(3-ethylbenzthiazoline-6-sulfonic acid) + O2 => Oxidized 2,2'-azino-bis(3-ethylbenzthiazoline-6-sulfonic acid) + H2O
Bacillus subtilis: laccase (EC 1.10.3.2), cotA (P07788). Source: The development of CotA mediator cocktail system for dyes decolorization (PMID 29405567).
  - O2 + 2,2'-Azino-bis(3-ethylbenzthiazoline-6-sulfonic acid) => Oxidized 2,2'-azino-bis(3-ethylbenzthiazoline-6-sulfonic acid) + H2O; recombinant; pH 7, 40 °C; Vmax 1.667e-08 ± 2e-09 M s^-1, kcat 1.383 ± 0.1667 s^-1, Km(2,2'-Azino-bis(3-ethylbenzthiazoline-6-sulfonic acid)) 2.5e-05 ± 3e-06 M
Bacillus subtilis: laccase (EC 1.10.3.2), cotA (P07788). Source: Rational design toward developing a more efficient laccase: Catalytic efficiency and selectivity (PMID 29425870).
  - O2 + 2,2'-Azino-bis(3-ethylbenzthiazoline-6-sulfonic acid) => H2O + Oxidized 2,2'-azino-bis(3-ethylbenzthiazoline-6-sulfonic acid); rate law Michaelis-Menten; recombinant; pH 4, 25 °C; kcat 322 ± 20 s^-1, Km(2,2'-Azino-bis(3-ethylbenzthiazoline-6-sulfonic acid)) 0.000124 ± 1.7e-05 M, kcat/Km(2,2'-Azino-bis(3-ethylbenzthiazoline-6-sulfonic acid)) 2.6e+06 M^-1 s^-1, concentration(2,2'-Azino-bis(3-ethylbenzthiazoline-6-sulfonic acid)) 0 to 0.004 M
Bacillus tequilensis: laccase (EC 1.10.3.2). Source: Purification and characterization of an extracellular, thermo-alkali-stable, metal tolerant laccase from Bacillus tequilensis SN4 (PMID 24871763).
  - 2,2'-Azino-bis(3-ethylbenzthiazoline-6-sulfonic acid) + O2 => Oxidized 2,2'-azino-bis(3-ethylbenzthiazoline-6-sulfonic acid) + H2O; rate law Michaelis-Menten; pH 8, 85 °C; concentration(2,2'-Azino-bis(3-ethylbenzthiazoline-6-sulfonic acid)) 0.0001 to 0.005 M, kcat/Km(2,2'-Azino-bis(3-ethylbenzthiazoline-6-sulfonic acid)) 4.782e+04 M^-1 s^-1, kcat 67.04 s^-1, Km(2,2'-Azino-bis(3-ethylbenzthiazoline-6-sulfonic acid)) 0.001404 ± 8e-05 M
Bacteroides thetaiotaomicron: laccase (EC 1.10.3.2), pgeF (Q89ZI8). Source: Novel polyphenol oxidase mined from a metagenome expression library of bovine rumen: biochemical properties, structural analysis, and phylogenetic relationships (PMID 16740638).
  - 2,2'-Azino-bis(3-ethylbenzthiazoline-6-sulfonic acid) + O2 => H2O + Oxidized 2,2'-azino-bis(3-ethylbenzthiazoline-6-sulfonic acid); rate law Michaelis-Menten; recombinant; pH 4.5, 40 °C; concentration(unknown compound) 1.4e-08 M, kcat 216.7 s^-1, concentration(2,2'-Azino-bis(3-ethylbenzthiazoline-6-sulfonic acid)) 0 to 0.001 M, Km(2,2'-Azino-bis(3-ethylbenzthiazoline-6-sulfonic acid)) 1e-05 M, kcat/Km(2,2'-Azino-bis(3-ethylbenzthiazoline-6-sulfonic acid)) 2.167e+07 M^-1 s^-1
Burkholderia cepacia: laccase (EC 1.10.3.2), A0A385MQ73. Source: Transcriptional analysis of the laccase-like gene from Burkholderia cepacia BNS and expression in Escherichia coli (PMID 30362077).
  - O2 + 2,2'-Azino-bis(3-ethylbenzthiazoline-6-sulfonic acid) => Oxidized 2,2'-azino-bis(3-ethylbenzthiazoline-6-sulfonic acid) + H2O; cofactor Cu2+; rate law Michaelis-Menten; recombinant; pH 4, 55 °C; kcat/Km(2,2'-Azino-bis(3-ethylbenzthiazoline-6-sulfonic acid)) 3.96e+06 M^-1 s^-1, Km(2,2'-Azino-bis(3-ethylbenzthiazoline-6-sulfonic acid)) 0.0001564 M, concentration(2,2'-Azino-bis(3-ethylbenzthiazoline-6-sulfonic acid)) 1e-06 to 0.001 M, kcat 619.4 s^-1
Campylobacter jejuni: laccase (EC 1.10.3.2), A0A0H3PBA4. Source: Crystal structure of the multicopper oxidase from the pathogenic bacterium Campylobacter jejuni CGUG11284: characterization of a metallo-oxidase (PMID 22127520).
  - 2,2'-Azino-bis(3-ethylbenzthiazoline-6-sulfonic acid) + O2 => H2O + Oxidized 2,2'-azino-bis(3-ethylbenzthiazoline-6-sulfonic acid); rate law Michaelis-Menten; recombinant; pH 4, 37 °C; concentration(2,2'-Azino-bis(3-ethylbenzthiazoline-6-sulfonic acid)) 0.0001 to 0.01 M, kcat 7.767 ± 0.3667 s^-1, Km(2,2'-Azino-bis(3-ethylbenzthiazoline-6-sulfonic acid)) 0.000791 ± 0.000106 M, kcat/Km(2,2'-Azino-bis(3-ethylbenzthiazoline-6-sulfonic acid)) 9833 M^-1 s^-1
  - 2,2'-Azino-bis(3-ethylbenzthiazoline-6-sulfonic acid) + O2 => Oxidized 2,2'-azino-bis(3-ethylbenzthiazoline-6-sulfonic acid) + H2O; rate law Michaelis-Menten; recombinant; pH 4, 37 °C; kcat/Km(O2) 1.333e+05 M^-1 s^-1, kcat 4.117 ± 0.1667 s^-1, concentration(2,2'-Azino-bis(3-ethylbenzthiazoline-6-sulfonic acid)) 0.001 M, Km(O2) 3.1e-05 ± 4e-06 M
Carica papaya: laccase (EC 1.10.3.2). Source: Purification of a thermostable alkaline laccase from papaya (Carica papaya) using affinity chromatography (PMID 25192855).
  - O2 + 2,2'-Azino-bis(3-ethylbenzthiazoline-6-sulfonic acid) => Oxidized 2,2'-azino-bis(3-ethylbenzthiazoline-6-sulfonic acid) + H2O; tissue leaf; cofactor Cu2+; rate law Michaelis-Menten; pH 7.5, 37 °C; kcat 0.004833 s^-1, kcat/Km(2,2'-Azino-bis(3-ethylbenzthiazoline-6-sulfonic acid)) 120.8 M^-1 s^-1, concentration(2,2'-Azino-bis(3-ethylbenzthiazoline-6-sulfonic acid)) 0 to 0.05 M, Vmax 6.667e-07 , Km(2,2'-Azino-bis(3-ethylbenzthiazoline-6-sulfonic acid)) 4e-05 M
Citrobacter freundii: laccase (EC 1.10.3.2). Source: Production of polyextremotolerant laccase by Achromobacter xylosoxidans HWN16 and Citrobacter freundii LLJ16 (PMID 31016143).
  - 2,2'-Azino-bis(3-ethylbenzthiazoline-6-sulfonic acid) + O2 => Oxidized 2,2'-azino-bis(3-ethylbenzthiazoline-6-sulfonic acid) + H2O; cofactor Cu2+; rate law Michaelis-Menten; pH 6, 30 °C; concentration(2,2'-Azino-bis(3-ethylbenzthiazoline-6-sulfonic acid)) 0 to 0.002 M, kcat 5370 s^-1, kcat/Km(2,2'-Azino-bis(3-ethylbenzthiazoline-6-sulfonic acid)) 1.1e+10 M^-1 s^-1, Vmax 0.005376 M s^-1 g^-1, Km(2,2'-Azino-bis(3-ethylbenzthiazoline-6-sulfonic acid)) 4.84e-07 M
Corynebacterium efficiens: laccase (EC 1.10.3.2).
  - 2,2'-Azino-bis(3-ethylbenzthiazoline-6-sulfonic acid) + O2 => Oxidized 2,2'-azino-bis(3-ethylbenzthiazoline-6-sulfonic acid) + H2O; rate law Michaelis-Menten; pH 5, 30 °C; kcat/Km(2,2'-Azino-bis(3-ethylbenzthiazoline-6-sulfonic acid)) 1.015e+06 M^-1 s^-1, kcat 77.17 s^-1, concentration(2,2'-Azino-bis(3-ethylbenzthiazoline-6-sulfonic acid)) 0.0001 to 0.001 M, Vmax 0.02315 mol/(l g, Km(2,2'-Azino-bis(3-ethylbenzthiazoline-6-sulfonic acid)) 7.6e-08 M
Corynebacterium glutamicum: laccase (EC 1.10.3.2), Cgl2967 (Q8NLH5). Source: Expanding the laccase- toolbox: a laccase from Corynebacterium glutamicum with phenol coupling and cuprous oxidase activity (PMID 24910971).
  - O2 + 2,2'-Azino-bis(3-ethylbenzthiazoline-6-sulfonic acid) => Oxidized 2,2'-azino-bis(3-ethylbenzthiazoline-6-sulfonic acid) + H2O; cofactor Cu2+; rate law Michaelis-Menten; recombinant; pH 5, 25 °C; concentration(2,2'-Azino-bis(3-ethylbenzthiazoline-6-sulfonic acid)) 0.00025 to 0.005 M, Km(2,2'-Azino-bis(3-ethylbenzthiazoline-6-sulfonic acid)) 0.0022 M, kcat 1.607 s^-1, kcat/Km(2,2'-Azino-bis(3-ethylbenzthiazoline-6-sulfonic acid)) 746.7 M^-1 s^-1
Desulfovibrio sp. A2: laccase (EC 1.10.3.2). Source: Desulfovibrio DA2_CueO is a novel multicopper oxidase with cuprous, ferrous and phenol oxidase activity (PMID 28749328).
  - 2,2'-Azino-bis(3-ethylbenzthiazoline-6-sulfonic acid) + O2 => H2O + Oxidized 2,2'-azino-bis(3-ethylbenzthiazoline-6-sulfonic acid); cofactor Cu2+; rate law Michaelis-Menten; recombinant; pH 7, 30 °C; concentration(Cu2+) 5e-05 M, concentration(unknown compound) 0.02 mg/ml, Km(2,2'-Azino-bis(3-ethylbenzthiazoline-6-sulfonic acid)) 2.2e-05 ± 2e-06 M, kcat 0.5833 ± 0.08333 s^-1
Enterobacter ludwigii: laccase (EC 1.10.3.2).
  - 2,2'-Azino-bis(3-ethylbenzthiazoline-6-sulfonic acid) + O2 => H2O + Oxidized 2,2'-azino-bis(3-ethylbenzthiazoline-6-sulfonic acid); rate law Michaelis-Menten; pH 5, 30 °C; kcat 148.7 s^-1, Km(2,2'-Azino-bis(3-ethylbenzthiazoline-6-sulfonic acid)) 8e-08 M, concentration(2,2'-Azino-bis(3-ethylbenzthiazoline-6-sulfonic acid)) 0.0001 to 0.001 M, Vmax 0.0446 mol/(l g, kcat/Km(2,2'-Azino-bis(3-ethylbenzthiazoline-6-sulfonic acid)) 1.858e+06 M^-1 s^-1
Escherichia coli: laccase (EC 1.10.3.2), pgeF (P33644). Source: Novel polyphenol oxidase mined from a metagenome expression library of bovine rumen: biochemical properties, structural analysis, and phylogenetic relationships (PMID 16740638).
  - O2 + 2,2'-Azino-bis(3-ethylbenzthiazoline-6-sulfonic acid) => Oxidized 2,2'-azino-bis(3-ethylbenzthiazoline-6-sulfonic acid) + H2O; rate law Michaelis-Menten; recombinant; pH 4.5, 40 °C; kcat 24.17 s^-1, concentration(unknown compound) 1.4e-08 M, Km(2,2'-Azino-bis(3-ethylbenzthiazoline-6-sulfonic acid)) 2.3e-05 M, concentration(2,2'-Azino-bis(3-ethylbenzthiazoline-6-sulfonic acid)) 0 to 0.001 M, kcat/Km(2,2'-Azino-bis(3-ethylbenzthiazoline-6-sulfonic acid)) 1.05e+06 M^-1 s^-1
Escherichia coli: laccase (EC 1.10.3.2), cueO (P36649).
  - O2 + 2,2'-Azino-bis(3-ethylbenzthiazoline-6-sulfonic acid) => H2O + Oxidized 2,2'-azino-bis(3-ethylbenzthiazoline-6-sulfonic acid); cofactor Cu2+; rate law Michaelis-Menten; recombinant; pH 3, 30 °C; concentration(2,2'-Azino-bis(3-ethylbenzthiazoline-6-sulfonic acid)) 0.000125 to 0.004 M, Km(2,2'-Azino-bis(3-ethylbenzthiazoline-6-sulfonic acid)) 0.00034 ± 3e-05 M, kcat 8.667 ± 1.717 s^-1, concentration(unknown compound) 0.0001 mg/ml
  - O2 + 2,2'-Azino-bis(3-ethylbenzthiazoline-6-sulfonic acid) => H2O + Oxidized 2,2'-azino-bis(3-ethylbenzthiazoline-6-sulfonic acid); cofactor Cu2+; rate law Michaelis-Menten; recombinant; pH 3, 30 °C; concentration(2,2'-Azino-bis(3-ethylbenzthiazoline-6-sulfonic acid)) 0.000125 to 0.004 M, concentration(unknown compound) 0.0001 mg/ml, kcat 1.15 ± 0.1833 s^-1, Km(2,2'-Azino-bis(3-ethylbenzthiazoline-6-sulfonic acid)) 0.00032 ± 3e-05 M
Escherichia coli: laccase (EC 1.10.3.2), cueO (P36649).
  - 2,2'-Azino-bis(3-ethylbenzthiazoline-6-sulfonic acid) + O2 => Oxidized 2,2'-azino-bis(3-ethylbenzthiazoline-6-sulfonic acid) + H2O; cofactor Cu2+; recombinant; pH 3.5, 70 °C; concentration(2,2'-Azino-bis(3-ethylbenzthiazoline-6-sulfonic acid)) 0.0002 to 0.01 M, concentration(Cu2+) 0.008 M, kcat/Km(2,2'-Azino-bis(3-ethylbenzthiazoline-6-sulfonic acid)) 1.08e+05 ± 1.8e+04 M^-1 s^-1, Km(2,2'-Azino-bis(3-ethylbenzthiazoline-6-sulfonic acid)) 0.0002925 ± 4e-05 M, kcat 31.7 ± 0.8 s^-1
  - 2,2'-Azino-bis(3-ethylbenzthiazoline-6-sulfonic acid) + O2 => H2O + Oxidized 2,2'-azino-bis(3-ethylbenzthiazoline-6-sulfonic acid); cofactor Cu2+
  - O2 + 2,2'-Azino-bis(3-ethylbenzthiazoline-6-sulfonic acid) => H2O + Oxidized 2,2'-azino-bis(3-ethylbenzthiazoline-6-sulfonic acid); cofactor Cu2+
Escherichia coli: laccase (EC 1.10.3.2), cueO (P36649). Source: Oxidation of phenolate siderophores by the multicopper oxidase encoded by the Escherichia coli yacK gene (PMID 11466290).
  - O2 + 2,2'-Azino-bis(3-ethylbenzthiazoline-6-sulfonic acid) => Oxidized 2,2'-azino-bis(3-ethylbenzthiazoline-6-sulfonic acid) + H2O; cofactor Cu2+; recombinant; pH 5, 40 °C; concentration(Cu2+) 0.001 M, concentration(2,2'-Azino-bis(3-ethylbenzthiazoline-6-sulfonic acid)) 0.00046 to 0.0079 M, Vmax 0.001202 mol s^-1 g^-1, Km(2,2'-Azino-bis(3-ethylbenzthiazoline-6-sulfonic acid)) 0.0025 M
Escherichia coli: laccase (EC 1.10.3.2), cueO (P36649). Source: Structure and function of the engineered multicopper oxidase CueO from Escherichia coli--deletion of the methionine-rich helical region covering the substrate-binding site (PMID 17804014).
  - O2 + 2,2'-Azino-bis(3-ethylbenzthiazoline-6-sulfonic acid) => Oxidized 2,2'-azino-bis(3-ethylbenzthiazoline-6-sulfonic acid) + H2O; cofactor Cu2+; recombinant; pH 5.5, 25 °C; Vmax 1.833e-05 ± 1.667e-06 katal g^-1, Km(2,2'-Azino-bis(3-ethylbenzthiazoline-6-sulfonic acid)) 0.0065 ± 0.0003 M
  - 2,2'-Azino-bis(3-ethylbenzthiazoline-6-sulfonic acid) + O2 => Oxidized 2,2'-azino-bis(3-ethylbenzthiazoline-6-sulfonic acid) + H2O; cofactor Cu2+; recombinant; pH 5.5, 25 °C; Vmax 0.0005667 ± 1.667e-05 katal g^-1, Km(2,2'-Azino-bis(3-ethylbenzthiazoline-6-sulfonic acid)) 0.0064 ± 0.0003 M, concentration(Cu2+) 0.001 M
  - 2,2'-Azino-bis(3-ethylbenzthiazoline-6-sulfonic acid) + O2 => H2O + Oxidized 2,2'-azino-bis(3-ethylbenzthiazoline-6-sulfonic acid); cofactor Cu2+
  - 2,2'-Azino-bis(3-ethylbenzthiazoline-6-sulfonic acid) + O2 => Oxidized 2,2'-azino-bis(3-ethylbenzthiazoline-6-sulfonic acid) + H2O; cofactor Cu2+